Genome wide gene-expression analysis of facultative reproductive diapause in the two-spotted spider mite Tetranychus urticae
Genome wide gene-expression analysis of facultative reproductive diapause in the two-spotted spider mite Tetranychus urticae. Astrid Bryon, et al. BMC Genomics. 2013;14(1):815. PMC4046741, Figure 4

T. urticae enzymes involved in inositol phosphate metabolism and their expression in diapausing T. urticae females. The inositol phosphate metabolism pathway was derived from the KEGG metabolic pathway database for D. melanogaster (http://www.genome.jp/kegg-bin/show_pathway?ko00562). The name and E.C. number of each enzyme involved in the IPM pathway is listed next to the arrows while accession numbers of T. urticae homologues of D. melanogaster enzymes involved in IPM are mentioned between brackets (see Additional file ). T. urticae homologues presented with a green font where significantly upregulated (FDR < 0.05, |FC| ≥ 2) in diapausing T. urticae females while those shown with a red font were significantly downregulated (FDR < 0.05, |FC| ≥ 2). Abbreviations: INPP1 = Inositol polyphosphate 1-phosphatase, I3K = inositol 3-kinase, IMPA = inositol monophosphatase 3, MIOX = inositol oxygenase, INPP5 = inositol-1,4,5-trisphosphate 5-phosphatase, PLC = phosphatidylinositol phospholipase C.

Automatic matches of the figure's words to Homo sapiens gene names (unchecked): PLCB2, PLCD3, PLCB4, PLCE1, PLCD1, PLCB1, IMPA1, INPP1, MIOX, PLCB3, INPP5J, PLCD4, PLCZ1, PLCG1, PLCG2
